# (Gal)5 (GalNAc)1 (GlcNAc)4 (LFuc)3 (Neu5Ac)1
KEGG glycan G03814

[Properties]
- Mass: 2574.4
- Composition: (Gal)5 (GalNAc)1 (GlcNAc)4 (LFuc)3 (Neu5Ac)1

[Cross-references]
- CCSD
- GlyTouCan: G64002SF
- JCGGDB: JCGG-STR010475
